Organism: Homo sapiens

Regulation collected from pathway and interaction resources:
1. GATA1 (Erythroid transcription factor) induces transcription of [this gene product] [ENCODE-proximal, ExTRI, GEREDB, NTNU.Curated; PMID 16483317, 9168923]
2. FOXP3 (Forkhead box protein P3) regulates transcription of [this gene product] [HTRIdb; PMID 20554955]
3. YY1 (Transcriptional repressor protein YY1) represses transcription of [this gene product] [Pavlidis2021; PMID 9038208]

Intercellular roles and location: intracellular, transmembrane, transmembrane predicted

Target: CPOX
Identifier: P36551
Protein name: Oxygen-dependent coproporphyrinogen-III oxidase, mitochondrial